SynGO synapse annotation of Apba2
GO-CAM causal activity model. Organism: Mus musculus.
Rationale: Mint2 likely functions redundantly with Mint1 in excitatory neurons to regulate presynaptic release at excitatory synapses. Fig. 5 shows that Mint1/2 DKO mice but not single Mint1 KO mice exhibit reduced basal excitatory synaptic strength and a decrease in neurotransmitter release probability at excitatory synapses. Fig. 6 shows that release probability is normal at inhibitory synapses of Mint1/2 DKO mice. Fig. 7 shows that Mint1/2 DKO mice have reduced mEPSC frequency.. Experimental description: Mint1/2 double KO mice were studied.

Annotated activities:
1. activity of Apba2 [PMID 17167098]
   part of: presynaptic modulation of chemical synaptic transmission (occurs in Schaffer collateral - CA1 synapse) [PMID 17167098]

Gene products: Apba2